Prph (MGI:MGI:97774)
GO-CAM causal activity model. Organism: Mus musculus.

Annotated activities:
- Prph acts causally upstream of or within intermediate filament cytoskeleton organization [direct assay: PMID 12642616]
- Prph has protein binding; input Zwint [physical interaction: PMID 25113441]
- Prph has protein binding; input Myo5a [physical interaction: PMID 12403814]
Other statements:
- Prph (located in C-fiber (part of neuron)) [direct assay: PMID 16029194]
- Prph (located in axon (part of lower jaw tooth; part of peripheral nervous system neuron)) [direct assay: PMID 12107488]
- Prph (located in axon (part of maxillary process epithelium; part of peripheral nervous system neuron)) [direct assay: PMID 12107488]
- Prph (located in axon (part of neuron)) [direct assay: PMID 16029194]
- Prph (located in axon (part of peripheral nervous system neuron; part of mandible primordium)) [direct assay: PMID 12107488]
- Prph (located in axon (part of peripheral nervous system neuron; part of upper jaw tooth)) [direct assay: PMID 12107488]
- Prph (located in axon) [direct assay: PMID 24582971]
- Prph (located in intermediate filament) [direct assay: PMID 12642616]
- Prph (located in neurofilament (part of neural crest derived neuron; part of gut)) [direct assay: PMID 10221457]
- Prph (located in neuronal cell body) [sequence orthology: PMID 8616889]
- Prph (located in photoreceptor outer segment (part of retina)) [direct assay: PMID 22183407]
- Prph (located in photoreceptor outer segment membrane) [direct assay: PMID 10414956]
- Prph (located in type III intermediate filament) [direct assay: PMID 25113441]